Organism: Homo sapiens

Complexes listed under this subunit:
1. ELF1 x2, [this subunit] x4 [PDB; PDB:8bzm]

Subunit: FOXK1